Organism: Arabidopsis thaliana
Source: AraCyc 15.0

Reaction steps:
1. geranyl diphosphate + 7 isopentenyl diphosphate => all-trans-nonaprenyl diphosphate + 7 diphosphate (EC 2.5.1.84)
   enzyme: solanesyl diphosphate synthase, encoded by AT1G36623.1; evidence: computational
   enzyme: solanesyl pyrophosphate synthase, encoded by SPS2 (AT1G17050.1); located in chloroplast; evidence: experimental, PMID 15784989
   enzyme: solanesyl diphosphate synthase, encoded by SPS1 (AT1G78510.1); located in endoplasmic reticulum; evidence: experimental, PMID 15653808

Genes (3): AT1G36623, SPS2, SPS1

This is the pathway nonaprenyl diphosphate biosynthesis I

Identifier: PWY-5805
Synonyms: solanesyl diphosphate biosynthesis; solanesyl pyrophosphate biosynthesis
Pathway class: Polyprenyl Biosynthesis
Linked pathways: all-trans-nonaprenyl diphosphate -> plastoquinol-9 biosynthesis I -> ubiquinol-9 biosynthesis (eukaryotic); geranyl diphosphate -> geranyl diphosphate biosynthesis
Evidence: experimental
References: PMID 15653808

Summary:
Isoprenoids are among the most diverse and widely distributed natural compounds. They include both essential products (sterols, quinones, prenylated proteins, chlorophylls) and secondary metabolites (plant terpenoids and hormones) [PMID 15024605].

In this pathway geranyl diphosphate and multiple units of isopentenyl diphosphate (IPP) undergo a series of polymerizations to form a polyisoprenoid chain of nine units, known as all-trans-nonaprenyl diphosphate or solanesyl diphosphate.

The sequential addition of isoprenyl units to geranyl diphosphate is performed by polyprenyl diphosphate synthase enzymes such as the Rhodobacter capsulatus enzyme solanesyl diphosphate synthase.

Isoprenoid units are added to a maximal length that is determined by the specific enzyme. Most organisms generate polyprenyl chains of predominantly one length. Once completed, the polyprenyl chain is incorporated into other molecules, such as quinones. On the other hand, the enzyme that attaches the polyprenyl chain to the quinone precursor molecule does not have a preference towards a particular length. Thus, the length of the polyprenyl chain in the mature quinone molecule is determined by the predominant polyprenyl diphosphate synthase enzyme of the organism.

Quinones with nine isoprenyl units in the side chains are very common. They are the predominant form of plastoquinones, found in green plants and cyanobacteria, and are the major quinones in some large Gram-negative and Gram-positive genera, including the Pseudomonads and the Streptococci. For a review detailing the distribution of polyprenyl chain length in different bacteria, see [PMID 7022156].

Nine-isoprenyl quinones are also found in many animals, including the rat.
